An enzyme

Reaction
  2 ferrocytochrome c + H2O2 = 2 ferricytochrome c + 2 H2O

Reactions in KEGG
  Hydrogen peroxide + 2 Ferrocytochrome c <=> 2 Ferricytochrome c + 2 H2O (R00017)

Substrates
  ferrocytochrome c; H2O2

Products
  ferricytochrome c; H2O

Name of this enzyme: cytochrome-c peroxidase
EC 1.11.1.5
Class: Oxidoreductases > Acting on a peroxide as acceptor > Peroxidases
Systematic name: ferrocytochrome-c:hydrogen-peroxide oxidoreductase
Also called: cytochrome peroxidase; cytochrome c-551 peroxidase; apocytochrome c peroxidase; mesocytochrome c peroxidase azide; mesocytochrome c peroxidase cyanide; mesocytochrome c peroxidase cyanate; cytochrome c-H2O oxidoreductase; cytochrome c peroxidase

Comment
  A hemoprotein.

Orthologs
  cytochrome c peroxidase (K00428): budding yeast CCP1; E. coli ccp

History
  EC 1.11.1.5 created 1961

References
  Altschul et al. Cytochrome c peroxidase. J Biol Chem 136:777-794 (1940) PMID:4318313
  Yamanaka T and Okunuki K. Isolation of a cytochrome peroxidase from Thiobacillus novellus. Biochim Biophys Acta 220:354-6 (1970) PMID:5487887
  Yonetani T. Cytochrome c peroxidase. Adv Enzymol Relat Areas Mol Biol 33:309-35 (1970) PMID:4318313
